BAI2: innate immunity interactions
Curated in InnateDB. Organism: Homo sapiens.

- SNTA1 physically interacts with BAI2 (physical interaction). peptide array, PMID 15123239; unspecified method, PMID 15123239
- STARD13 interacts with BAI2 (physical association). two hybrid, PMID 14697242